CMP-3-deoxy-D-manno-octulosonate biosynthesis in Escherichia coli O6:H1 (strain CFT073 / ATCC 700928 / UPEC)

Class: Nucleotide-sugar biosynthesis

Sub-pathway: CMP-3-deoxy-D-manno-octulosonate from 3-deoxy-D-manno-octulosonate and CTP
Step 1 of 1: 3-deoxy-manno-octulosonate cytidylyltransferase, gene kdsB (c1059), UniProt Q8FJA9, EC 2.7.7.38
  3-deoxy-alpha-D-manno-oct-2-ulosonate + CTP = CMP-3-deoxy-beta-D-manno-octulosonate + diphosphate [RHEA:23448]
  Location: Cytoplasm
  Evidence for the pathway: by sequence model
